Increase, Oxidative Stress leads to Hepatocytotoxicity
Key event relationship 1513, AOP-Wiki
Upstream event: Increase, Oxidative Stress
Downstream event: Hepatocytotoxicity

Part of:
- Cyp2E1 Activation Leading to Liver Cancer (AOP 220)

Description:
Oxidative stress leads directly to hepatotoxicity through lipid peroxidation. Lipid peroxidation occurs when ROS scavenge electrons from poly-unsaturated fatty acids (PUFA), including membrane phospholipids. Lipid peroxidation occurs in three steps: initiation (in which the PUFA radical is produced), propagation (in which PUFA radicals react with molecular oxygen and a non-radical molecule to produce a lipid peroxide and lipid radical), and termination (in which two radicals combine to form a non-radical). Left unchecked, the propagation chain reaction is highly damaging to cellular membranes. Lipid peroxidation of mitochondrial membranes has been shown to result in both necrosis and apoptosis. The former occurs due to decreased mitochondrial membrane potential leading to decreased ATP production. The latter is a result of mitochondrial permeability transition (MPT). MPT is a process that can lead to necrosis or apoptosis. It is an important cell death mechanism because it is sensitive to redox conditions. Accumulation of ROS and depletion of glutathione trigger the mitogen activated protein kinase (MAPK) cascade (ASK1-->MKK4-->JNK), which recruits Bax to the outer mitochondrial membrane (Youle and Strasser 2008). Bax triggers the opening of mitochondrial permeability transition pore (MTP), through which cytochrome c is released, which triggers the caspase cascade and apoptosis. Alternatively, when the MTP opens across the inner and outer mitochondrial membranes, mitochondrial swelling and decoupling of oxidative phosphorylation (i.e., loss of ATP generation) leads to cell death by necrosis (Pessayre, et al. 2010, Rasola and Bernardi 2007).
In parallel, oxidative stress triggers cytotoxicity indirectly by modifying redox sensitive cellular molecules. Proteins with neighboring cysteine residues sense ROS through the oxidation of adjacent thiol groups (2SH, reduced; S=S, oxidized). Examples of this include: (1) the cellular anti-oxidant glutathione (GSH), which acts to ‘mop up’ ROS (GSH oxidized to GS=SG), and its depletion is associated with elevated cytotoxicity because ROS levels remain elevated or increase; (2) the cellular anti-oxidant thioredoxin, which inhibits the apoptosis signaling kinase 1 (Ask1) in its reduced form, but not in its oxidized form (Liu, et al. 2000, Saitoh, et al. 1998); and, (3) the mitochondrial permeability transition pore, which opens when oxidized (Petronilli, et al. 1994). Oxidative stress can also produce cell death through the production of oxidative damage to DNA, which can lead to apoptosis through p53 signalling. Examples of types of oxidative DNA damage include: (Sharma, et al. 2012, Shukla, et al. 2013, Skipper, et al. 2016).

Biological plausibility:
Strong. It is well known that cellular oxidative damage, especially by lipid peroxidation, is cytotoxic.

Empirical evidence:
Strong. This is an extremely data-rich KER. A large number of studies have taken measures of both oxidative stress and cytotoxicity within the same study. Below, we summarize a few examples, in vitro and in vivo, to demonstrate some empirical data that provides strong support for this KER.
For example, exposure of HepG2 cells to the pesticide malathion demonstrates a relationship between ROS and cytotoxicity at higher levels of exposure (Moore, et al. 2010). After 48 h of exposure to 0, 6, 12, 18, and 24 mM malathion, lipid peroxidation increases from the first concentration, whereas cytoxicity (MTT assay) does not significantly increase until 18 and 24 mM.
Similarly, treatment of cultured premonocytic U937 cells with increasing concentrations of lipid peroxidation-inducing agents (tert-butylhydroperoxide and 2,2’-azobis (2-amindinopropane) hydrochloride) results in increased lipid peroxidation within 30 min, and subsequent declines in relative survival (trypan blue assay) six hours post-exposure (Park, et al. 2002). In parallel, the major anti-oxidant enzymes catalase, SOD, glucose-6-phosphate-dehydrogenase, and glutathione peroxidase are deactivated in a dose-dependent fashion that is concordant with declines in relative survival.
Studies on primary rat hepatocytes show that a dose-dependent increase in TBARS is associated with a concomitant increase in cytotoxicity following exposure to fumonisin B1 (FB1) (Abel and Gelderblom 1998). Moreover, addition of the antioxidant alpha-tocopherol significantly decreases cytotoxicity and decreases TBARS to basal levels, supporting that lipid peroxidation contributes to the cytotoxic effects of FB1.
In female Wistar rat hepatocyte cultures, exposure to chloroform causes a small dose-dependent increase in M(1)dG adducts (a marker of lipid perodixation; occurs at 4 mM and above), DNA strand breakage (8 mM and above) and lipid peroxidation (at 4 mM and above). GSH depletion occurs in association with cytotoxicity (20 mM; lactate dehydrogenase release). Carbon tetrachloride (1 and 4 mM) exposure produces a small elevation in M(1)dG adducts and increases in 8-oxodG occur at the threshold of, and concomitant with, cytotoxicity (4 mM). (Beddowes, et al. 2003).
Similarly, exposure of 12-week old male Long Evans rats to increasing doses of cadmium (Cd) (i.p. injection) reveals that lipid peroxidation (TBARS) occurs in liver at low to medium doses, below those inducing tissue necrosis (Manca, et al. 1991). In this study, liver injury occurred above 125 ug Cd/kg (increased serum ALT and SDH). Levels of TBARS were similar in both the 125 and the 250 ug/doses, though only reached statistical significance relative to controls at 250 ug/kg in the liver. However, subsequent time-series analysis revealed increased liver TBARS after 2 h exposure to both 25 and 500 ug Cd/kg, prior to any changes in serum ALT, SDH, and tissue ALP (at the low dose, ALP was the only marker that was slightly increased at 6 hour). Therefore, lipid peroxidation precedes liver damage in this study.

Uncertainties and inconsistencies:
There exist some examples where measures of cytotoxicity could be observed below doses where assays for endpoints of oxidative stress were measured. However, it is difficult to compare endpoints measured using assays with different specificities and sensitivities. Quite generally, there is a high degree of association between measures of oxidative stress and cytotoxicity across tissues and species.

Quantitative understanding:
Unable to determine.

References:
Abel, S., Gelderblom, W.C., 1998. Oxidative damage and fumonisin B1-induced toxicity in primary rat hepatocytes and rat liver in vivo. Toxicology 131, 121-131.
Beddowes, E.J., Faux, S.P., Chipman, J.K., 2003. Chloroform, carbon tetrachloride and glutathione depletion induce secondary genotoxicity in liver cells via oxidative stress. Toxicology 187, 101-115.
Liu, H., Nishitoh, H., Ichijo, H., Kyriakis, J.M., 2000. Activation of apoptosis signal-regulating kinase 1 (ASK1) by tumor necrosis factor receptor-associated factor 2 requires prior dissociation of the ASK1 inhibitor thioredoxin. Mol. Cell. Biol. 20, 2198-2208.
Manca, D., Ricard, A.C., Trottier, B., Chevalier, G., 1991. Studies on lipid peroxidation in rat tissues following administration of low and moderate doses of cadmium chloride. Toxicology 67, 303-323.
Moore, P.D., Yedjou, C.G., Tchounwou, P.B., 2010. Malathion-induced oxidative stress, cytotoxicity, and genotoxicity in human liver carcinoma (HepG2) cells. Environ. Toxicol. 25, 221-226.
Park, J.E., Yang, J.H., Yoon, S.J., Lee, J.H., Yang, E.S., Park, J.W., 2002. Lipid peroxidation-mediated cytotoxicity and DNA damage in U937 cells. Biochimie 84, 1199-1205.
Pessayre, D., Mansouri, A., Berson, A., Fromenty, B., 2010. Mitochondrial involvement in drug-induced liver injury. Handb. Exp. Pharmacol. (196):311-65. doi, 311-365.
Rasola, A., Bernardi, P., 2007. The mitochondrial permeability transition pore and its involvement in cell death and in disease pathogenesis. Apoptosis 12, 815-833.
Saitoh, M., Nishitoh, H., Fujii, M., Takeda, K., Tobiume, K., Sawada, Y., Kawabata, M., Miyazono, K., Ichijo, H., 1998. Mammalian thioredoxin is a direct inhibitor of apoptosis signal-regulating kinase (ASK) 1. EMBO Journal 17, 2596-2606.
Sharma, V., Singh, P., Pandey, A.K., Dhawan, A., 2012. Induction of oxidative stress, DNA damage and apoptosis in mouse liver after sub-acute oral exposure to zinc oxide nanoparticles. Mutat. Res. 745, 84-91.
Shukla, R.K., Kumar, A., Gurbani, D., Pandey, A.K., Singh, S., Dhawan, A., 2013. TiO(2) nanoparticles induce oxidative DNA damage and apoptosis in human liver cells. Nanotoxicology 7, 48-60.
Skipper, A., Sims, J.N., Yedjou, C.G., Tchounwou, P.B., 2016. Cadmium Chloride Induces DNA Damage and Apoptosis of Human Liver Carcinoma Cells via Oxidative Stress. Int. J. Environ. Res. Public. Health. 13, 10.3390/ijerph13010088.
Youle, R.J., Strasser, A., 2008. The BCL-2 protein family: opposing activities that mediate cell death. Nat. Rev. Mol. Cell Biol. 9, 47-59.